Receptor: PTK2B
Organism: Homo sapiens
Protein name: Protein-tyrosine kinase 2-beta

Ligands in cell-cell communication lists:
1. ITGB1 (Integrin beta-1): listed by NicheNet v1; predicted
2. MAPT (Microtubule-associated protein tau): listed by NicheNet v1; predicted
3. PIK3CB (Phosphatidylinositol 4,5-bisphosphate 3-kinase catalytic subunit beta isoform): listed by NicheNet v1; predicted
4. VEGFA (Vascular endothelial growth factor A, long form): listed by NicheNet v1; predicted